MNXR116199: R233-RXN.c

Reaction: a reduced two electron carrier + 2-sulfomethyl-L-thioproline = sulfoethylcysteine + Acceptor
Not balanced or not checked.
Compounds:
- a reduced two electron carrier (MNXM36; metacycM:Donor-H2), H4*, charge 0, SMILES [H][*]([H])([H])[H]
- 2-sulfomethyl-L-thioproline (MNXM5452; chebi:73964), C5H9NO5S2, charge 0, SMILES O=C(O)[C@@H]1CSC(CS(=O)(=O)O)N1
- sulfoethylcysteine (MNXM5937; metacycM:CPD-467), C5H10NO5S2, charge -1, SMILES [NH3+][C@@H](CSCCS(=O)(=O)[O-])C(=O)[O-]
- Acceptor (MNXM8975; keggC:C00028)

The same reaction in each source database:
- MetaCyc R233-RXN: 2-(sulfomethyl)thiazolidine-4-carboxylate + H+ + a reduced two electron carrier => sulfoethylcysteine + an oxidized electron carrier
- ModelSEED rxn20686 (R233-RXN.c): H+ + 2-(sulfomethyl)thiazolidine-4-carboxylic acid + Donor-H2 = sulfoethylcysteine + Acceptor
